Automatic matches of the figure's words to Homo sapiens gene names (unchecked): PRKAA1, PRKAA2, PRKAB1, PRKAB2, PRKAG1, PRKAG2, PRKAG3, BCL2, IGF1R, AKT1, AKT2, AKT3, PIK3CA, PIK3CB, PIK3CD, PIK3CG, PIK3R3, PIK3R4, PIK3R5, PIK3R6, PIK3R1, PIK3R2, IL6, VEGFA, VEGFB, VEGFC, VEGFD, PGF, MMP1, MMP2, MMP3, MMP7, MMP8, MMP9, MMP10, MMP11, MMP12, MMP13, MMP14, MMP15, MMP16, MMP17, MMP19, MMP20, MMP21, MMP23B, MMP24, MMP25, MMP26, MMP27, MMP28

Caption: PI3K/Akt signaling and cancer. Various biological processes are regulated by the PI3K/Akt pathway via key mediators/pathways
Paper: Targeting PI3K/Akt signal transduction for cancer therapy. Yan He, et al. Signal Transduct Target Ther. 2021;6:425. PMC8677728, F3
Pathway figure: Targeting PI3K/Akt signal transduction for cancer therapy
